Organism: Rattus norvegicus
Source: CORUM
Cell line: retinal Mueller cells
Purification: coimmunoprecipitation; cross-linking studies
Reference: PMID 16206160

Subunits (2):
- Aqp4 (aquaporin 4): Aquaporin-4
- Kcnj10 (potassium inwardly-rectifying channel, subfamily J, member 10): ATP-sensitive inward rectifier potassium channel 10

Complex: Kir4.1-Aqp4 complex, retinal Mueller cells
The authors describe that interactions between the DGC, Kir4.1, and AQP4 may influence the efficiency of the glial (K+)o buffering function.
Functions: cation transmembrane transporter activity; cation transport; ion channel activity; plasma membrane
